MAF (v-maf musculoaponeurotic fibrosarcoma oncogene homologs)
Signalling relations curated in SPIKE. Organism: Homo sapiens.
Transcription factor

Family with members: MAF, MAFA, MAFB, MAFF, MAFG, MAFK